Peptidoglycan biosynthesis in Methylocella silvestris (strain DSM 15510 / CIP 108128 / LMG 27833 / NCIMB 13906 / BL2)

Class: Cell wall biogenesis

Member: D-alanine--D-alanine ligase, gene ddl (Msil_3492), UniProt B8ETM9, EC 6.3.2.4
  2 D-alanine + ATP = D-alanyl-D-alanine + ADP + phosphate + H(+) [RHEA:11224]
  Cofactors: Mg(2+), Mn(2+)
  Location: Cytoplasm
  Function: Cell wall formation.
  Evidence for the pathway: by sequence model
Member: Phospho-N-acetylmuramoyl-pentapeptide-transferase, gene mraY (Msil_3482), UniProt B8ETL9, EC 2.7.8.13
  UDP-N-acetyl-alpha-D-muramoyl-L-alanyl-gamma-D-glutamyl-meso-2,6-diaminopimeloyl-D-alanyl-D-alanine + di-trans,octa-cis-undecaprenyl phosphate = di-trans,octa-cis-undecaprenyl diphospho-N-acetyl-alpha-D-muramoyl-L-alanyl-D-glutamyl-meso-2,6-diaminopimeloyl-D-alanyl-D-alanine + UMP [RHEA:28386]
  Cofactors: Mg(2+)
  Location: Cell inner membrane; Multi-pass membrane protein
  Function: Catalyzes the initial step of the lipid cycle reactions in the biosynthesis of the cell wall peptidoglycan: transfers peptidoglycan precursor phospho-MurNAc-pentapeptide from UDP-MurNAc-pentapeptide onto the lipid carrier undecaprenyl phosphate, yielding undecaprenyl-pyrophosphoryl-MurNAc-pentapeptide, known as lipid I.
  Evidence for the pathway: by sequence model
Member: UDP-N-acetylglucosamine 1-carboxyvinyltransferase, gene murA (Msil_1429), UniProt B8ESQ9, EC 2.5.1.7
  phosphoenolpyruvate + UDP-N-acetyl-alpha-D-glucosamine = UDP-N-acetyl-3-O-(1-carboxyvinyl)-alpha-D-glucosamine + phosphate [RHEA:18681]
  Location: Cytoplasm
  Function: Cell wall formation. Adds enolpyruvyl to UDP-N-acetylglucosamine.
  Evidence for the pathway: by sequence model
Member: UDP-N-acetylmuramate--L-alanine ligase, gene murC (Msil_3488), UniProt B8ETM5, EC 6.3.2.8
  UDP-N-acetyl-alpha-D-muramate + L-alanine + ATP = UDP-N-acetyl-alpha-D-muramoyl-L-alanine + ADP + phosphate + H(+) [RHEA:23372]
  Location: Cytoplasm
  Function: Cell wall formation.
  Evidence for the pathway: by sequence model
